PIM1-mediated signaling pathways in lung cancer
PIM1 kinase and its diverse substrate in solid tumors. Rituparna Choudhury, et al. Cell Commun Signal. 2024;22(NA). PMC11531143, F4

A PIM1-mediated signaling pathways in lung cancer. The overexpression of PIM1 in lung adenocarcinoma leads to the phosphorylation of eIF4B at S406. This phosphorylated eIF4B then accelerates c-MET mRNA translation, which in turn enhances the RAS/ERK, PI3K/AKT, and STAT3 pathways in collaboration with oncogenic drivers, resulting in heightened cell proliferation, survival, migration, and invasion. PIM kinases also affect mitochondrial dynamics, ROS production, and the response to chemotherapy in lung cancer. Inhibiting PIM1 significantly raises the protein levels and mitochondrial localization of Drp1, causing marked fragmentation of mitochondria, free radical generation, and apoptosis. B PIM1 promotes colorectal cancer (CRC) via several mechanisms. PIM1 is integrated into a complex regulatory network involving mitogenic and antiapoptotic signals. Inhibiting PIM1 has been found to result in significant changes in oncogenic signal transduction, affecting p21Cip1/WAF1, STAT3, c-jun-N-terminal kinase (JNK), c-Myc, and survivin, as well as the levels of apoptosis-related proteins Puma, Bax, and Bcl-xL. PIM1 facilitates the Warburg effect in CRC cells. When glucose is scarce, AMPK is activated through phosphorylation, leading to the upregulation of PIM1 expression. PIM1 then stimulates the expression of several glycolytic enzymes, such as HK2 and LDHA. Additionally, the Warburg effect is intensified as a compensatory mechanism to enhance the survival and proliferation of CRC cells. The proliferation of CRC is facilitated by TAB3 through the upregulation of PIM1 expression. TAB3 modulates the activity of PIM1 via the STAT3 signaling pathway. From a mechanistic standpoint, TAB3 regulates the expression of PIM1 by stimulating the phosphorylation and activation of STAT3 through the formation of the TAB3-TAK1-STAT3 complex. Therefore, targeting specific inhibitors that affect this TAB3-TAK1-STAT3 complex may hold promise as potential therapeutic agents for CRC. Green circles show activating phosphorylation events. Green and red arrows represent activating and inactivating pathways, respectively

Text mining of the figure suggests these Homo sapiens genes: GAB1, PIM1, GRB2, MTOR, BAX, CDH1, TAB3, LDHA, HK2
